A KEGG ortholog group

## Functional classification
KEGG Orthology (KO) > Not Included in Pathway or Brite > Unclassified: signaling and cellular processes > Signaling proteins

The ortholog described above: fibroblast growth factor-binding protein
KEGG ortholog K25535
Symbol: FGFBP

## Genes in model organisms
Homo sapiens (human): FGFBP3, FGFBP2, FGFBP1
Mus musculus (house mouse): Fgfbp1, Fgfbp3
Rattus norvegicus (rat): Fgfbp3, Fgfbp1
Danio rerio (zebrafish): fgfbp2b, fgfbp1b, fgfbp3, fgfbp2a

## Cross-references
GO: 0017134

## References
Wu DQ et al. Characterization and molecular cloning of a putative binding protein for heparin-binding growth factors. J Biol Chem 266:16778-85 (1991) PMID:1885605
Ogawa K et al. A novel serum protein that is selectively produced by cytotoxic lymphocytes. J Immunol 166:6404-12 (2001) PMID:11342666
Zhang W et al. Effect of FGF-binding protein 3 on vascular permeability. J Biol Chem 283:28329-37 (2008) PMID:18669637
